MNXR135532: Linoleoyl-CoA,hydrogen-donor:oxygen oxidoreductase

Reaction: AH2 (MNXM1102421) + (9Z,12Z)-octadecadienoate (MNXM1108069) + O2 (MNXM735438) = A (MNXM35) + (6Z,9Z,12Z)-octadecatrienoate (MNXM3995) + 2 H2O (WATER)
Not balanced or not checked.
Compounds:
- AH2 (MNXM1102421; seedM:cpd11610)
- (9Z,12Z)-octadecadienoate (MNXM1108069; chebi:30245), C18H31O2, charge -1, SMILES CCCCC/C=C\C/C=C\CCCCCCCC(=O)[O-]
- O2 (MNXM735438; chebi:15379), O2, charge 0, SMILES O=O
- A (MNXM35; chebi:13193), H4*, charge 0, SMILES [H][*]([H])([H])[H]
- (6Z,9Z,12Z)-octadecatrienoate (MNXM3995; chebi:32391), C18H29O2, charge -1, SMILES CCCCC/C=C\C/C=C\C/C=C\CCCCC(=O)[O-]
- H2O (WATER; mnx:WATER), H2O, charge 0, SMILES [H]O[H]
EC numbers: 1.14.19.3 (acyl-CoA 6-desaturase)

The same reaction in each source database:
- ModelSEED rxn07179 (Linoleoyl-CoA,hydrogen-donor:oxygen oxidoreductase; R07063): O2 + Linoleate + AH2 = 2 H2O + Gamolenic acid + A
